Lecithin (cpd11624) in ModelSEED biochemistry

formula C10H18NO8PR2, charge 0, mass 313.0; SMILES *C(=O)OCC(COP(=O)([O-])OCC[N+](C)(C)C)OC(*)=O

Synonyms: 1,2-Diacyl-sn-glycero-3-phosphocholine; 1,2-diacyl-glycero-3-phosphocholine; 1,2-diacyl-sn-glycero-3-phosphocholine; 2,3-bis(acyloxy)propyl 2-(trimethylammonio)ethyl phosphate; 3-sn-Phosphatidylcholine; Choline phosphatide; PHOSPHATIDYLCHOLINE; Phosphatidyl-N-trimethylethanolamine

KEGG C00157; MetaCyc PHOSPHATIDYLCHOLINE; ChEBI 64482; BiGG pc_EC, pc_SC

Formed in:
- 2-Lysolecithin + Acyl-CoA <=> CoA + Lecithin (rxn05968, EC 2.3.1.23)
- 3-Lysolecithin + Acyl-CoA <=> CoA + Lecithin (rxn05969, EC 2.3.1.62)
- S-Adenosyl-L-methionine + Phosphatidyl-N-dimethylethanolamine <=> S-Adenosyl-homocysteine + H+ + Lecithin (rxn05970, EC 2.1.1.71)
- CDPcholine + 1,2-Diacyl-sn-glycerol <=> CMP + H+ + Lecithin (rxn05971, EC 2.7.8.2)
- Choline + CDP-diacylglycerol <=> CMP + H+ + Lecithin (rxn06971, EC 2.7.8.24)
- S-Adenosyl-L-methionine + 0.01 Phosphatidyl-N-dimethylethanolamine <=> S-Adenosyl-homocysteine + 0.01 Lecithin (rxn09535)
- CDPcholine + 0.01 1,2-Diacylglycerol, yeast-specific <=> CMP + 0.01 Lecithin (rxn09552)
- 0.27 Palmitoyl-CoA + 0.05 strcoa + 0.06 Lauroyl-CoA + 0.1 Myristoyl-CoA + 0.02 Decanoyl-CoA + 0.17 Hexadecenoyl-CoA + 0.09 Octadecynoyl-CoA + 0.24 Octadecenoyl-CoA + 0.01 1-Acyl-sn-glycerol-3-phosphocholine, yeast-specific <=> CoA + 0.01 Lecithin (rxn13342)
- 2-Lysophosphatidylcholines + ACYL-COA <=> CoA + Lecithin (rxn17471, EC 2.3.1.23)
- 2-Acylglycero-Phosphocholines + ACYL-COA <=> CoA + Lecithin (rxn17477, EC 2.3.1.62)
- Choline + CDPDIACYLGLYCEROL <=> CMP + H+ + Lecithin (rxn17723, EC 2.7.8.24)
- H2O + 2-Acylglycero-Phosphocholines <=> Lecithin + Fatty-Acids (rxn22906, EC 3.1.1.-)
- S-Adenosyl-L-methionine + CPD-160 <=> S-Adenosyl-homocysteine + H+ + Lecithin (rxn26762, EC 2.1.1.71)
- CDPcholine + 12dgr_BS <=> CMP + Lecithin (rxn30101)
- Lecithin [inside] <=> Lecithin [outside] (rxn32547)
- CDPcholine + 1,2-Diacyl-sn-glycerol <=> CMP + H+ + Lecithin (rxn33407, EC 2.7.8.2)
- H2O [inside] + ATP [inside] + Lecithin [inside] => ADP [inside] + Phosphate [inside] + H+ [inside] + Lecithin [outside] (rxn58732)
- 1,2-Diacyl-sn-glycerol + Lecithin <=> 1,2-Diacyl-sn-glycerol + Lecithin (rxn60780)
Consumed in:
- 2 H2O + Lecithin <=> 2 Carboxylic acid + Glycerophosphocholine (rxn05962, EC 3.1.1.5)
- H2O + Lecithin <=> H+ + Choline + 1,2-diacyl-sn-glycerol 3-phosphate (rxn05963, EC 3.1.4.4)
- H2O + Lecithin <=> H+ + Phosphocholine + 1,2-Diacyl-sn-glycerol (rxn05964, EC 3.1.4.3)
- H2O + Lecithin <=> Carboxylic acid + 2-Lysolecithin (rxn05965, EC 3.1.1.4)
- H2O + Lecithin <=> Carboxylic acid + 3-Lysolecithin (rxn05966, EC 3.1.1.32)
- H2O + Lecithin <=> Arachidonate + Lysophospholipid (rxn05967, EC 3.1.1.4)
- Sterol + Lecithin <=> 2-Lysolecithin + Steryl ester (rxn06098, EC 2.3.1.43)
- Lecithin + Dolichol <=> 2-Lysolecithin + Acyldolichol (rxn06623, EC 2.3.1.83)
- Lecithin + Retinol-(cellular-retinol-binding-protein) <=> 3-Lysolecithin + Retinyl-ester-(cellular-retinol-binding-protein) (rxn06717, EC 2.3.1.135)
- H2O + Lecithin <=> Linoleate + 2-Lysolecithin (rxn07180, EC 3.1.1.4)
- L-Serine + Lecithin <=> Choline + ps_BS (rxn07255)
- H2O + Lecithin <=> 2-Lysolecithin + Linolenate (rxn07649, EC 3.1.1.4)
- H2O + Lecithin <=> 3-Lysolecithin + Linolenate (rxn07650, EC 3.1.1.32)
- H2O + Lecithin <=> H+ + 0.36 Palmitate + 0.02 Myristic acid + 0.07 hexadecenoate + 0.5 octadecenoate + 0.05 tetradecenoate + acyl-glycerophosphocholine (rxn10079)
- Retinol + Lecithin <=> 3-Lysolecithin + Retinyl ester (rxn11897, EC 2.3.1.135)
- 0.005603 Ergosterol + 3.2e-05 Lanosterol + 0.000114 Fecosterol + 1.5e-05 Zymosterol + 0.000125 5,7,22,24(28)-Ergostatetraenol + 0.000373 ps_BS + 0.000697 Phosphatidylethanolamine + 0.002884 Lecithin + 0.000781 Triglyceride + 0.001531 1-Phosphatidyl-myo-inositol + 9.6e-05 Episterol + 5.6e-05 4,4-dimethylzymosterol + 0.000812 ergosterol-ester + 6.6e-05 inositol-mannose-P-inositol-P-D-ceramide + 0.000351 inositol-mannose-P-inositol-P-P-ceramide + 0.000206 acyl-acid <=> lipids (rxn12877)
- 1,2-Diacyl-sn-glycerol + Lecithin <=> CoA + glycerophosphatidylcholine (rxn13025)
- 0.005155 Ergosterol + 7.4e-05 Lanosterol + 6.8e-05 Fecosterol + 1.5e-05 Zymosterol + 0.000167 5,7,22,24(28)-Ergostatetraenol + 0.000302 ps_BS + 8.3e-05 Phosphatidylethanolamine + 0.00166 Lecithin + 0.003618 Triglyceride + 0.001656 1-Phosphatidyl-myo-inositol + 6.2e-05 Episterol + 4.6e-05 4,4-dimethylzymosterol + 0.004632 ergosterol-ester + 9e-06 inositol-mannose-P-inositol-P-D-ceramide + 7.5e-05 inositol-mannose-P-inositol-P-P-ceramide + 0.000723 acyl-acid <=> lipids (rxn13038)
- Lecithin <=> glycerophosphatidylcholine + acyl-acid (rxn13040)
- 2 Lecithin <=> glycerophosphatidylcholine + lysophosphatidylcholine + acyl-acid (rxn13086)
- Lecithin + 1,2-Diacylglycerol, yeast-specific <=> Triglyceride + 1-Acyl-sn-glycerol-3-phosphocholine, yeast-specific (rxn13375)
- H2O + 0.005 Lecithin <=> 0.27 Palmitate + 0.5 Glycerophosphocholine + 0.05 ocdca + 0.02 Decanoate + 0.06 ddca + 0.1 Myristic acid + 0.17 hexadecenoate + 0.24 octadecenoate + 0.09 octadecadienoate (n-C18:2) (rxn13382)
- H2O + 0.01 Lecithin <=> Choline + 0.01 Phosphatidate, yeast-specific (rxn13384)
- H2O + Lecithin <=> Arachidonate + 2-Lysolecithin (rxn13951, EC 3.1.1.4)
- Ceramide + Lecithin <=> Sphingomyelin + 1,2-Diacyl-sn-glycerol (rxn14381, EC 2.7.8.27)
- H2O + Lecithin <=> 2-Lysolecithin + Fatty acid (rxn15169, EC 3.1.1.4)
- H2O + Lecithin <=> 3-Lysolecithin + Fatty acid (rxn15170, EC 3.1.1.32)
- 3beta-Hydroxysterol + Lecithin <=> 2-Lysolecithin + Steryl ester (rxn15302, EC 2.3.1.43)
- Lecithin + CRPB-all-trans-Retinol <=> 2-Acylglycero-Phosphocholines + All-trans-Retinyl-Esters + Cellular-Retinol-Binding-Proteins (rxn17456, EC 2.3.1.135)
- Lecithin + Sterols <=> 2-Lysophosphatidylcholines + Steryl-Esters (rxn17473, EC 2.3.1.43)
- Lecithin + DOLICHOL <=> 2-Lysophosphatidylcholines + ACYLDOLICHOL (rxn17486, EC 2.3.1.83)
- Lecithin + Ceramides <=> 1,2-Diacyl-sn-glycerol + Sphingomyelins (rxn17724, EC 2.7.8.27)
- H2O + Lecithin <=> H+ + Choline + L-PHOSPHATIDATE (rxn20542, EC 3.1.4.4)
- H2O + Lecithin <=> 2-Acylglycero-Phosphocholines + Fatty-Acids (rxn20584, EC 3.1.1.32)
- H2O + Lecithin <=> 2-Lysophosphatidylcholines + Fatty-Acids (rxn20588, EC 3.1.1.4)
- L-Serine + Lecithin <=> Choline + L-1-PHOSPHATIDYL-SERINE (rxn20991, EC 2.7.8.-)
- H2O + Lecithin <=> 2-Acylglycero-Phosphocholines + Fatty-Acid-Anions (rxn21083)
- Lecithin + CRPB-11-Cis-Retinol <=> 11-Cis-Retinyl-Esters + 2-Acylglycero-Phosphocholines + Cellular-Retinol-Binding-Proteins (rxn23004, EC 2.3.1.135)
- H2O + Lecithin <=> Linolenate + 2-Lysophosphatidylcholines (rxn23708, EC 3.1.1.4)
- 1,2-Diacyl-sn-glycerol + Lecithin <=> 2-Lysophosphatidylcholines + Triacylglycerols (rxn23718, EC 2.3.1.158)
- H2O + Lecithin <=> Carboxylates + 1-Acylglycero-Phosphocholines (rxn28077, EC 3.1.1.4)
- H2O + Lecithin <=> Linolenate + 1-Acylglycero-Phosphocholines (rxn28257, EC 3.1.1.4)
- H2O + Lecithin <=> Phosphocholine + 12dgr_BS (rxn30147)
- H2O + Lecithin <=> Choline + 12dag3p_BS (rxn30197)
- H2O + 0.005 Lecithin <=> H+ + 0.27 Palmitate + 0.5 Glycerophosphocholine + 0.05 ocdca + 0.02 Decanoate + 0.06 ddca + 0.1 Myristic acid + 0.17 hexadecenoate + 0.24 octadecenoate + 0.09 octadecynoate (rxn30421)
- H2O + Lecithin <=> ADP + Phosphocholine + 1,2-Diacyl-sn-glycerol (rxn31655, EC 3.1.4.3)
- H2O + Lecithin <=> H+ + Phosphocholine + 1,2-Diacyl-sn-glycerol (rxn33778, EC 3.1.4.3)
- Lecithin + Sterols <=> Steryl-Esters + 1-Acylglycero-Phosphocholines (rxn37914, EC 2.3.1.43)
- H2O + Lecithin <=> 2-Acylglycero-Phosphocholines + Carboxylates (rxn38261, EC 3.1.1.32)
- 2 H2O + Lecithin <=> Glycerophosphocholine + 2 Fatty acid (rxn39288)
- Retinol + Lecithin <=> 3-Lysolecithin + Retinyl-ester-(cellular-retinol-binding-protein) (rxn39469)
- Ceramide + Lecithin <=> Sphingomyelin + 1,2-Diacyl-sn-glycerol (rxn39927)
- 2 H2O + Lecithin <=> Glycerophosphocholine + 2 Carboxylates (rxn40873)
- Lecithin + DOLICHOL <=> 2-Lysophosphatidylcholines (rxn45280, EC 2.3.1.83)
- Lecithin + an N-acylsphing-4-enine <=> Sphingomyelin + a 1,2-diacylglycerol (rxn51392)
- Lecithin + L-1-PHOSPHATIDYL-ETHANOLAMINE <=> H+ + 2-Acylglycero-Phosphocholines + N-Acylphosphatidylethanolamines (rxn60634)